Type: chemical
Organism: Homo sapiens

Targets:
1. [this chemical] up-regulates the activity of HTR1A by chemical activation. PMID 9760039

Regulator: N-(2-(4-(7-Methoxy-1-naphthalenyl)-1-piperazinyl)ethyl)-2-thiophenecarboxamide
Identifier: CID:131907